γ-resorcylate degradation I

Organisms with evidence: Rhodococcus jostii RHA1, Rhizobium sp. MTP-10005, Paraburkholderia phenoliruptrix, Corynebacterium glutamicum ATCC 13032, Rhodococcus opacus, Cupriavidus pinatubonensis JMP134, Sphingobium indicum, Pseudomonas knackmussii, Pseudomonas sp. P51, Sphingobium chlorophenolicum, Hydrogenophaga intermedia
Source: MetaCyc
The source copy stores no step order; order and directions below are inferred from shared metabolites.

Steps:
1. γ-resorcylate + H+ <=> resorcinol + CO2 (EC 4.1.1.103; RXN-17555)
   enzyme: γ-resorcylate decarboxylase [Rhodococcus jostii], encoded by tsdA (RHA1_ro01859)
   enzyme: γ-resorcylate decarboxylase [Rhizobium sp. MTP-10005], encoded by graF (Q60GU1); cofactors: Zn2+
2. resorcinol + FADH2 + oxygen => hydroxyquinol + FAD + H2O + H+ (EC 1.14.14.27; R307-RXN)
   enzyme: resorcinol 4-hydroxylase, gene not recorded; cofactors: FAD
   enzyme: resorcinol 4-hydroxylase (FADH2) [Rhizobium sp. MTP-10005], encoded by graA (A1IIX2)
3. hydroxyquinol + oxygen => 2 H+ + 2-maleylacetate (EC 1.13.11.37; RXN-10137)
   enzyme: hydroxyquinol 1,2-dioxygenase [Rhizobium sp. MTP-10005], encoded by graB (A1IIX3); cofactors: Fe3+
   enzyme: 1,2,4-trihydroxybenzene 1,2-dioxygenase [Burkholderia phenoliruptrix], encoded by tftH (Q45076)
   enzyme: hydroxyquinol 1,2-dioxygenase [Corynebacterium glutamicum], encoded by Cgl3056, Cgl1160
   enzyme: 1,2,4-trihydroxybenzene 1,2-dioxygenase, gene not recorded; inhibited by EDTA, 2,2'-dipyridyl, azide, o-phenanthroline, Ag+, Hg2+, Mg2+
   enzyme: hydroxyquinol 1,2-dioxygenase [Rhodococcus opacus], encoded by npcC (Q6F4M7)
   enzyme: hydroxyquinol 1,2-dioxygenase [Rhodococcus jostii], encoded by tsdC (Q0SFL8)
   enzyme: 1,2,4-trihydroxybenzene 1,2-dioxygenase, encoded by pnpC (C6FI44)
4. 2-maleylacetate + NAD(P)H + H+ => 3-oxoadipate + NAD(P)+ (EC 1.3.1.32; MALEYLACETATE-REDUCTASE-RXN)
   enzyme: maleylacetate reductase, encoded by pnpE (C1I208)
   enzyme: maleylacetate reductase [Burkholderia phenoliruptrix], encoded by tftE (Q45072)
   enzyme: 2-maleylacetate reductase [Ralstonia eutropha], encoded by tcpD (Q471H8)
   enzyme: maleylacetate reductase [Sphingobium japonicum], encoded by linF (SJA_C2-04820)
   enzyme: 2-maleylacetate reductase, encoded by clcE
   enzyme: maleylacetate reductase [Pseudomonas knackmussii], encoded by clcE (O30847)
   enzyme: maleylacetate reductase [Ralstonia eutropha], encoded by tfdFI (Reut_D6463)
   enzyme: maleylacetate reductase [Corynebacterium glutamicum], encoded by Cgl1159 (Q8NR93), Cgl3057 (Q8NL91)
   enzyme: maleylacetate reductase [Rhizobium sp. MTP-10005], encoded by graC (A1IIX4)
   enzyme: maleylacetate reductase [Rhodococcus jostii], encoded by tsdD (Q0SFL7)
   enzyme: maleylacetate reductase [Rhodococcus opacus], encoded by macA (O84992)
   enzyme: 2-maleylacetate reductase [Pseudomonas sp. P51], encoded by tcbF (P27101)
   enzyme: maleylacetate reductase [Sphingobium chlorophenolicum], encoded by pcpE (Q8KN40)
   enzyme: 2-maleylacetate reductase [Hydrogenophaga intermedia], encoded by MAR

Genes (24): tsdA, graF, graA, graB, tftH, Cgl3056, Cgl1160, npcC, tsdC, pnpC, pnpE, tftE, tcpD, linF, clcE, tfdFI, Cgl1159, graC, tsdD, macA, tcbF, pcpE, Cgl3057, MAR

Identifier: PWY-7773
Synonyms: γ-resorcylate degradation I,2,6-dihydroxybenzoate degradation I
Pathway class: γ-Resorcylate Degradation
Expected taxonomic range: Bacteria
